Regulated entity: GDP-alpha-D-mannose(2-)
Type: small molecule
Organism: Homo sapiens
Identifier: CHEBI:57527

Curated causal relations that act on it:
Mannose-1-phosphate guanyltransferase complex (complex: GMPPB, GMPPA) up-regulates the quantity of GDP-alpha-D-mannose(2-) (small molecule) by chemical modification.
  Evidence (PMID 33986552; Homo sapiens): Here, we report the cryo-EM structures of human GMPPA-GMPPB complex, the protein machinery responsible for GDP-Man synthesis, in complex with GDP-Man or GTP. Unexpectedly, we find that the catalytically inactive subunit GMPPA displays a much higher affinity to GDP-Man than the active subunit GMPPB and, subsequently, inhibits the catalytic activity of GMPPB through a unique C-terminal loop of GMPPA.

alpha-D-mannose 1-phosphate(2-) (small molecule) up-regulates the quantity of GDP-alpha-D-mannose(2-) (small molecule) as its precursor.
  Evidence (PMID 33986552; Homo sapiens): Here, we report the cryo-EM structures of human GMPPA-GMPPB complex, the protein machinery responsible for GDP-Man synthesis, in complex with GDP-Man or GTP. Unexpectedly, we find that the catalytically inactive subunit GMPPA displays a much higher affinity to GDP-Man than the active subunit GMPPB and, subsequently, inhibits the catalytic activity of GMPPB through a unique C-terminal loop of GMPPA.